SnoN possesses both pro-oncogenic and anti-oncogenic activities
Ski and SnoN, potent negative regulators of TGF-β signaling. Julien Deheuninck, et al. Cell Res. ;19(1):47-57. PMC3103856, F2

SnoN possesses both pro-oncogenic and anti-oncogenic activities. In the nucleus, SnoN can have either pro-oncogenic or anti-oncogenic activities through two pathways. SnoN may promote epithelial cell proliferation by antagonizing the growth-inhibitory activity of the TGF-β/Smad pathway. Very high levels of SnoN may also trigger premature senescence through stabilizing p53 in a PML-dependent manner, and this pathway mediates the anti-oncogenic activity of SnoN.

Automatic matches of the figure's words to Homo sapiens gene names (unchecked): SMAD3, PML, SIRT3, HDAC4, SIRT4, HDAC3, TP53, TGFB2, SMAD5, HDAC9, SMAD4, SMAD2, SKIL, TGFB3, HDAC5, TGFB1, SIRT5, HDAC10, HDAC6, SMAD1, SMAD9, SIRT6, HDAC7, SIRT2, HDAC11, SMAD7, SMAD6, SIRT1, HDAC2, SIRT7, HDAC8, HDAC1
